sparsentan
Rattus norvegicus, Comparative Toxicogenomics Database, MeSH C000634424

Effects on cell and tissue processes:
- sparsentan results in decreased voltage-gated potassium channel activity, in Pituitary Gland, Cell Line, Tumor (PMID 35052766)
- Tetraethylammonium promotes the reaction [sparsentan results in decreased voltage-gated potassium channel activity], in Pituitary Gland, Cell Line, Tumor (PMID 35052766)
- sparsentan inhibits the reaction [2,3,5,6-tetrafluoro-4-methylbenzyl (Z)-(1RS)-cis-3-(2-chloro-3,3,3-trifluoroprop-1-enyl)-2,2-dimethylcyclopropanecarboxylate results in increased voltage-gated sodium channel activity], in Pituitary Gland, Cell Line, Tumor (PMID 35052766)
- sparsentan inhibits the reaction [pompilidotoxin beta results in increased voltage-gated sodium channel activity], in Pituitary Gland, Cell Line, Tumor (PMID 35052766)
- sparsentan results in decreased voltage-gated sodium channel activity, in Pituitary Gland, Cell Line, Tumor (PMID 35052766)
